Kinetic measurements of one enzymatic reaction
Homo sapiens: hexokinase (EC 2.7.1.1), HK1 (P19367). Source: Purification, properties, and evidence for two subtypes of human placenta hexokinase type I (PMID 3341751).
  forward direction; tissue placenta; rate law Michaelis-Menten; pH 8.1, 37 °C; concentration(D-Glucose) 0.005 M, concentration(CTP) 0 to 0.005 M, Vmax 0.0001605 mol s^-1 g^-1, Km(CTP) 0.005 M

Reaction: CTP + D-Glucose <-> CDP + Glucose 6-phosphate (SABIO-RK)